# JENSEN_COL/ATAF-BGH_UP

Organism: Arabidopsis thaliana
Source: PlantGSEA

Up-regulated by COL vs atAF bgh (Table 2 PubmedID:18694460)

atAF1 is a member of a largely uncharacterized plant-specific gene family encoding NAC transcription factors, and is induced in response to various abiotic and biotic stimuli in Arabidopsis thaliana. Previously, we showed that a mutant allele of atAF1 compromises penetration resistance in Arabidopsis with respect to the non-host biotrophic pathogen Blumeria graminis f. sp. hordei (Bgh). In this study, we have used genome-wide transcript profiling to characterize signalling perturbations in ataf1 plants following Bgh inoculation. Comparative transcriptomic analyses identified an over-representation of abscisic acid (ABA)-responsive genes, including the ABA biosynthesis gene AAO3, which is significantly induced in ataf1 plants compared to wild-type plants following inoculation with Bgh. Additionally, we show that Bgh inoculation results in decreased endogenous ABA levels in an atAF1-dependent manner, and that the ABA biosynthetic mutant aao3 showed increased penetration resistance to Bgh compared to wild-type plants. Furthermore, we show that ataf1 plants show ABA-hyposensitive phenotypes during seedling development and germination. Our Data support a negative correlation between ABA levels and penetration resistance, and identify atAF1 as a new stimuli-dependent attenuator of ABA signalling for the mediation of efficient penetration resistance in Arabidopsis upon Bgh attack

Genes (332):
AAT1, AT5G59680, AT1G11360, PUM5, AT4G07820, FCLY, UMAMIT37, cwINV6, CYP71B28, AT2G25520, TEJ, AT2G34300, EBP, PERK15, AT1G43000, ILR3, AT4G26060, HGO, AT1G53100, TOC1, STP1, AGK2, IMS2, AT3G47000, TIM17-1,
AT4G27880, PUR ALPHA-1, WAK2, AT5G52820, TTA1, AT2G46550, AT1G56150, AT5G46490, AT1G62420, AT5G42660, UBC2, SRF2, AT3G50140, CAM8, TTA2, NCED4, YSL3, AT1G48550, AT4G30640, KING1, AT2G26190, COR413-PM2, LSD1, FLS2, AT2G15960,
AT5G27920, LCV2, AT2G46900, AT4G09760, AT1G67580, ARFA1E, Fes1C, AT3G13560, emb2735, AT2G31810, SKIP16, AT1G21770, AT1G15790, CKA2, AT3G26470, ER, AT3G47590, AT5G47890, AT1G67520, AT3G49340, AT4G32050, LAF3, LHCB3, CuAO1, AT5G63190,
AT5G26731, AT5G53650, AT1G27520, AT3G54190, AT3G60340, AT5G57655, UBC5, AT2G37540, PATL1, AT4G37820, PPT1, CYP79B2, EXT3, AT5G18780, DAR5, APG8A, AT4G01130, E1 ALPHA, SVL2, RK1, RDR1, AT3G61670, LCD, AT4G27130, AT4G13820,
GASA1, AT2G15880, AT5G64500, XBAT31, MLO2, LYM2, WLIM2b, PBL1, AT2G22660, UBQ3, AT4G16190, AT4G01610, AT1G49050, ATG12A, PTB2, ATSK12, AT1G23040, VTE5, CALS1, AT3G60180, AT5G25560, RING1, AT1G74440, KAI2, PHOS34,
AT1G54730, AT1G19330, HGL1, ABIL4, IAA12, AT3G14280, AT3G10770, AT5G10740, COI1, VAMP724, AT1G61460, RMA2, CDC2, ATERDJ2B, AT1G16260, AT5G05320, RLP37, XTH25, PWD, IWS1, NAC036, AT4G08330, MAP2A, CBSX3, AT1G02470,
RTL2, AT3G02770, AT1G28580, AT5G46500, CNGC5, CNX3, AT3G47010, EDL1, RGTB1, AT5G40960, AT3G19000, AT5G18630, AT2G46220, LPPepsilon1, CRK23, AT1G54440, CRK38, CRK4, DER2.1, HYD1, PUB12, GlcNAc1pUT2, AT5G07340, AT5G58200, AGAL1,
HB23, GUS1, AT1G80500, AT5G52740, SOBIR1, RLP39, LUP5, AT2G04690, AT5G60280, CCR4, LARP6b, MYB3, CYP81K1, AT1G26410, DAL1, AT3G54790, GTR2, AAPT1, AT3G05760, MUM2, RGLG4, PSD1, CYP705A21, ASN1, LHCA4,
CRT3, AT2G45820, FTSH11, GRXC1, AT1G70620, UBC8, AT3G48140, AT3G03870, COR413IM1, AILP1, AT4G10050, AT4G16960, SK32, AT3G14920, AT1G19340, RPK2, AT3G13062, AT4G26550, CRK16, LRB1, RLP41, PRA1.F4, TLP2, AT5G09290, HO3,
SAP7, AT2G07180, AT1G72060, STY17, SOT17, AT4G05150, AT4G36520, CYP71B24, ML2, MPK1, UBC28, GBF2, AT1G01240, AT5G37540, AT3G19515, RHF2A, RS40, AT3G53310, AT5G38650, AT3G62190, AT3G26580, MES14, UPL5, AT4G11300, SKIP3,
NAK, AT3G28540, AT5G60590, OPT4, HDA05, AAP1, AT3G45310, SDR4, AT3G28510, AT3G42630, OS9, RLP47, RLP13, ENODL1, AT1G66180, AT4G13030, GLR1.4, CCOAMT, AAO3, AT5G49760, DYL1, AT3G61260, DJ1B, RGXT2, OASA2,
RCD1, AT1G29760, AT5G46295, iqd9, AT1G25390, AT1G11930, RPL18AA, CYP71B3, AT5G03050, AT2G24390, HDA08, AT4G22720, GBF1, AT2G41080, AT3G02340, PHYE, AT3G51000, HAM3, AT1G62290, AT1G34150, RLP34, CSY3, TAF6B, AT1G68110, AT5G19940,
AT1G12290, COR27, TCP20, AT5G11000, AL3, AT2G05540, CAM9, AT1G51850, HO4, ATI2, AT3G57360, AT5G01750, LHB1B1, AT2G29020, AT5G40690, AT5G10960, ERD4, AT5G66250, NAC046, LHCA3, AT4G34480, LHCA1, AT5G16880, UGE1, AT5G40910,
RIBA2, RLP20, emb2170, AT1G30960, AT1G03610, AT2G02410, AT5G07820

Authors: Liming Lai and Xijin Ge
Collection: Literature
